# Egr2 (early growth response 2)

Organism: Mus musculus
Source: PhosphoSitePlus regulatory sites

Modified sites with a known effect (1):
- S349 phosphorylation: EGCDRRFsRSDELTR | domain zf-C2H2 | process: cell growth, induced; transcription, induced | PMID 34689593

Protein type: C2H2-type zinc finger protein; DNA-binding; EC 6.3.2.-; SUMO LIGASE; SUMO conjugating system; SUMO ligase
UniProt: P08152
